RHEA:10316: thymine dioxygenase

Enzyme classification: EC 1.14.11.6, thymine dioxygenase
Equation: thymine + 2-oxoglutarate + O2 = 5-hydroxymethyluracil + succinate + CO2
Left side:
- thymine: CHEBI:17821; formula C5H6N2O2, charge 0; SMILES Cc1c[nH]c(=O)[nH]c1=O
- 2-oxoglutarate [2-oxoglutarate(2−)]: CHEBI:16810; formula C5H4O5, charge -2; SMILES O=C([O-])CCC(=O)C(=O)[O-]
- O2 [dioxygen]: CHEBI:15379; formula O2, charge 0; SMILES O=O
Right side:
- 5-hydroxymethyluracil: CHEBI:16964; formula C5H6N2O3, charge 0; SMILES O=c1[nH]cc(CO)c(=O)[nH]1
- succinate [succinate(2−)]: CHEBI:30031; formula C4H4O4, charge -2; SMILES O=C([O-])CCC(=O)[O-]
- CO2 [carbon dioxide]: CHEBI:16526; formula CO2, charge 0; SMILES O=C=O
Reaction SMILES (left to right): CC1=CNC(=O)NC1=O.O=C([O-])CCC(=O)C(=O)[O-].O=O>>O=C1NC=C(CO)C(=O)N1.O=C([O-])CCC(=O)[O-].O=C=O
Status: approved, chemically balanced.
Gene Ontology function: GO:0050341 thymine dioxygenase activity
Cross-references: MetaCyc THYMINE-DIOXYGENASE-RXN; KEGG R01412
Comment: RHEA:10316 part of RHEA:87019

Enzymes curated in Swiss-Prot (17 proteins, 10 organisms):
- Leishmania tarentolae (Sauroleishmania tarentolae): JBP2, Thymine dioxygenase JBP2 (B6EU02; curator inference; PMID:19114062); JBP1, Thymine dioxygenase JBP1 (Q9U6M1; experimental; PMID:17389644)
- Neurospora crassa (strain ATCC 24698 / 74-OR23-1A / CBS 708.71 / DSM 1257 / FGSC 987): NCU06416, Thymine-7-hydroxylase (Q7RYZ9; physiological direction left-to-right; experimental; PMID:126696, PMID:139930, PMID:26429971, PMID:4274083, PMID:4474901, PMID:6031142)
- Rhodotorula glutinis (Yeast): Thymine-7-hydroxylase (Q66Q78; physiological direction left-to-right; experimental; PMID:15794921, PMID:19341313, PMID:567220, PMID:569152, PMID:6684117, PMID:8268181)
- Crithidia fasciculata: JBP1, Thymine dioxygenase JBP1 (Q9U6M2; by similarity)
- Leishmania braziliensis: JBP1, Thymine dioxygenase JBP1 (A4H5X5; by similarity); JBP2, Thymine dioxygenase JBP2 (A4H7G5; by similarity)
- Leishmania infantum: JBP1, Thymine dioxygenase JBP1 (A4HU70; by similarity); JBP2, Thymine dioxygenase JBP2 (A4HVU6; by similarity)
- Leishmania major: JBP2, Thymine dioxygenase JBP2 (Q4QFY1; by similarity); JBP1, Thymine dioxygenase JBP1 (Q4QHM7; by similarity)
- Trypanosoma brucei brucei: JBP1, Thymine dioxygenase JBP1 (P86937; by similarity)
- Trypanosoma brucei brucei (strain 927/4 GUTat10.1): JBP1, Thymine dioxygenase JBP1 (P86938; curator inference; PMID:15694344, PMID:17389644); JBP2, Thymine dioxygenase JBP2 (Q57X81; curator inference; PMID:15694344, PMID:19136460)
- Trypanosoma cruzi (strain CL Brener): JBP1A, Thymine dioxygenase JBP1-A (Q4DBW3; by similarity); JBP2, Thymine dioxygenase JBP2 (Q4DCH3; by similarity); JBP1B, Thymine dioxygenase JBP1-B (Q4DLX9; by similarity)

Literature: PMID:15794921, PMID:11946494, PMID:4274083, PMID:6684117, PMID:8268181
